Relations of Homo sapiens FGF2 in PhosphoSitePlus, through Pathway Commons

FGF2 has its phosphorylation controlled by TEC [PMID 27382052].